Activation of STAT3 by cadherin engagement

Organism: Homo sapiens
Source: Reactome R-HSA-9958825

Part of: Adherens junctions interactions
Sub-pathways:
- SRC activates STAT3 in a quantitative manner, through Cadherin-11 (CDH11), RAC1 and gp130 (IL6ST)

The signal transducer and activator of transcription-3 (STAT3):
STAT3 is a latent cytoplasmic transcription factor, activated by receptor tyrosine kinases such as EGFR, or PDGFR, cytokine receptors such as the Interleukin-6 receptor family (IL6R or gp130 – also known as IL6ST), and non-receptor tyrosine kinases such as SRC. Activation entails phosphorylation of the critical tyrosine-705 residue (p-Y705) of STAT3 by the receptor itself or an associated Jak kinase, dimerization and translocation to the nucleus. The dimers subsequently bind specific DNA sequences to activate the transcription of specific genes involved in cell division and survival, while they downregulate the tumor suppressor p53 (Niu et al. 2005), thus protecting tumor cells from apoptosis (reviewed in Yu et al. 2009, Bharadwaj et al. 2020). Hyperactivation of STAT3 is present in a large number of cancers and has been reported to be required for tumour cell growth, survival, angiogenesis, metastasis and immune evasion (reviewed in Bharadwaj et al. 2020), while a hyperactive form of Stat3 (Stat3C) is able to transform cultured cells (Bromberg et al. 1999).
Activation of Stat3 by cadherin engagement
Early results demonstrated that cell to cell contact, as occurs with confluence, or aggregation of cultured cells, leads to a dramatic increase in phosphorylation of STAT3 at the activating tyrosine-705 (p-Y705-STAT3), DNA binding and transcriptional activity, in both non-transformed mouse or rat fibroblasts or MCF-10A human breast cells, as well as in a series of four human breast cancer cell lines (Vultur et al. 2004), and a number of human lung cancer cell lines (Geletu et al. 2012).
It was later definitively demonstrated that STAT3 is activated by direct homophilic interactions of E-cadherin (CDH1) molecules of the opposing cells, even in the absence of direct cell to cell contact. This was shown by plating mouse epithelial HC11 cells onto surfaces coated with fragments encompassing the two outermost domains of CDH1. In fact, CDH1 engagement was shown to trigger a dramatic surge in total RAC1 and CDC42 protein levels and activity through inhibition of proteolytic degradation, and this was responsible for the STAT3 activation observed. It was further demonstrated that the increase in RAC1/Cdc42 activity leads to transcriptional upregulation of members of the IL6 family of cytokines through the transcription factor NFκB and activation of the common receptor, gp130 (IL6ST), leading to STAT3 activation, in an autocrine manner. STAT3 then dimerizes, migrates to the nucleus and activates transcription of genes involved in cell division, survival, proliferation and migration (Arulanandam et al. 2009, Arulanandam et al. 2010, reviewed in Raptis et al. 2009, Raptis et al. 2011). In sharp contrast to STAT3, the activity of Erk1/2 (extracellular signal activated kinase, officially MAPK1/MAPK3) was unaffected by cell density, or cadherin engagement. Two mesenchymal cadherins, cadherin-11 (CDH11) and N-cadherin (CDH2) were also found to activate STAT3 in different cells, by similar mechanisms (Geletu, Arulanandam et al. 2013, reviewed in Geletu, Guy et al. 2013).
Evidence (PubMed): 19935869, 15007380, 32198236, 19852956, 23541910, 10458605, 24470979, 16107692, 19851315, 23244248, 21619876, 19671682

Steps, following the curated links (steps without a link are placed after those that make their inputs):

1. RAC1, CDC42 activate NFκB
Activation of RAC1 leads to an increase in the transcriptional activity of the NFκB complex (reviewed in Kotelevets and Chastre 2020). RAC1-mediated activation of NFκB signaling is implicated in colorectal tumorigenesis upon APC loss, where RAC1 is activated as a consequence of constitutively active WNT signaling (Myant et al. 2013). Both RAC1 and RAC1b, a hyperactive variant of RAC1 that is overexpressed in a subset of papillary thyroid carcinomas and associated with an unfavorable outcome, are able to induce a significant increase of NFκB transcriptional activity (Faria et al. 2017). RAC1 activated downstream of TGFB1 signaling was reported to increase the transcriptional activity of NFκB in a NAPDH oxidase (NOX)- and reactive oxygen species (ROS)-dependent manner (Tobar et al. 2010). In a rat model of diabetic retinopathy, it was reported that the NFκB complex directly bound to the RAC1 gene promoter and stimulated RAC1 transcription when the NFκB complex subunit RELA was acetylated (Kowluru et al. 2016), thus potentially creating a positive feedback loop.
A stable association of NFκB with adherens junction proteins, primarily E-cadherin (CDH1) through β-catenin (CTNNB1), was reported to reduce transcriptional activity of NFκB (Kuphal et al. 2004: melanoma cell lines were used, Solanas et al. 2008: human cancer cell lines of mesenchymal origin were used). Loss of CDH1 and cytosolic CTNNB1 in melanoma cells induces NFκB activation in a p38 MAP-dependent manner (Kuphal et al. 2004). In human cancer cell lines of mesenchymal origin, p65 (RELA) subunit of the NFκB complex co-immunoprecipitates with CDH1 and CTNNB1, and knockdown of CDH1 by siRNA leads to increased transcriptional activity of NFκB (Solanas et al. 2008). The association of NFκB with the plasma membrane in prostate carcinoma cells is increased in the presence of DLC1, a Rho GTPase activating protein (GAP) that suppresses RHOA, RHOB, and RHOC, with modest effect on CDC42 activity and no effect on RAC1 activity (Tripathi et al. 2014).
Reaction: NF-kB complex [cytosol] => NF-kB complex [nucleoplasm]
Activated by: RAC1:GTP,(CDC42:GTP) [plasma membrane]
Where:
  NF-kB complex = complex of NFkB1 p50, RELA
  RAC1:GTP,(CDC42:GTP) = any of RAC1:GTP, CDC42-GTP
  RAC1:GTP = complex of GTP, RAC1
  CDC42-GTP = complex of GTP, CDC42
Evidence (PubMed): 23665120, 32178475, 28234980, 20204677, 15378016, 24683532, 18565826, 27109029
Leads to: step 2

2. Activated NFκB complex binds IL6 gene promoter
The NFκB transcription complex, activated by RAC1, binds the promoter of the IL6 gene (Shimizu et al. 1990, Libermann and Baltimore 1990).
Reaction: IL6 gene + NF-kB complex => NFKB(1-433):RELA:IL6 gene
Location: nucleoplasm
Where:
  NFKB(1-433):RELA:IL6 gene = complex of IL6 gene, NF-kB complex
Evidence (PubMed): 2183031, 2405250
Leads to: step 3

3. NFκB stimulates IL6 gene expression
The NFκB complex directly activates IL6 gene transcription, likely in collaboration with other transcription factors such as CEBPB (Shimizu et al. 1990, Libermann and Baltimore 1990, Matsusaka et al. 1993, Acosta et al. 2008).
Reaction: IL6 gene [nucleoplasm] => IL6 [extracellular region]
Activated by: NFKB(1-433):RELA:IL6 gene [nucleoplasm] (active unit: NF-kB complex)
Evidence (PubMed): 2183031, 2405250, 18555777, 8234276
Leads to: step 4

4. IL6 binds IL6R
Interleukin-6 (IL6) site I interacts with the Interleukin-6 receptor subunit α (IL6Rα), which is non-signaling but ligand-specific (Taga et al. 1989).
Reaction: IL6 [extracellular region] + IL6R [plasma membrane] => IL6:IL6R [plasma membrane]
Negative regulators: IL6R:IL6R inhibitors [plasma membrane]
Where:
  IL6:IL6R = complex of IL6, IL6R
  IL6R:IL6R inhibitors = complex of IL6R, IL6R inhibitors
  IL6R inhibitors = any of sarilumab (7999), satralizumab (9093), tocilizumab (6881)
Evidence (PubMed): 2788034
Leads to: step 8

5. IL6 binds IL6R-2
The short, soluble form of Interleukin-6 receptor α (IL6R-2, sIL6R), like the longer membrane-associated form IL6R, binds circulating Interleukin-6 (IL6). IL6R-2 is generated by limited proteolysis of the longer membrane associated form and by translation of an alternatively spliced mRNA. The IL6:IL6R-2 dimer can associate with the IL6 receptor signaling β subunit IL6ST (gp130) and stimulate cells that do not express IL6R, a process termed trans-signaling. IL6ST is expressed in many cell types that do not express IL6R (Rose-John et al. 2006).
Reaction: IL6 + IL6R-2 => IL6:IL6R-2
Location: extracellular region
Where:
  IL6:IL6R-2 = complex of IL6, IL6R-2
Evidence (PubMed): 2788034, 16707558
Leads to: step 7
Leads on, in another pathway, to: IL6:sIL6R binds sgp130 (in Interleukin-6 signaling)

6. JAK1,JAK2,(TYK2) bind IL6ST
The tyrosine kinases JAK1, JAK2 and Tyk2 associate with the cytoplasmic domain of the interleukin-6 receptor β subunit (IL6ST, GP130) (Stahl et al. 1994), via interactions with the membrane proximal Box1/Box2 region, motifs conserved amongst many cytokine receptors. This region of IL6ST is sufficient for JAK activation (Narazaki et al. 1994). The interbox region is also involved in JAK binding (Haan et al. 2000). This is a strong and stable association considered to be constitutive (Heinrich et al. 2003). The N-terminal region of JAK1 contains a FERM domain that is crucial for receptor association (Haan et al. 2001, Hilkens et al. 2001). Interleukin-6 (IL6) induces rapid phosphorylation and activation of JAK1, JAK2 and TYK2 in cells (Guschin et al. 1995), but experiments in JAK1-deficient cell lines (Guschin et al. 1995) and Jak1 -/- mice (Rodig et al. 1998) where IL6-induced responses (Il6st phosphorylation and activation of Stat1 and Stat3) were greatly impaired, suggest that JAK1 is the key kinase for signal transduction. One possible model is that JAK1 associates with IL6ST and triggers downstream events, but requires either JAK2 or TYK2 for efficient activation or ligand-induced dimerization of the receptor complex.
Reaction: IL6ST [plasma membrane] + JAK1, JAK2, (TYK2) [cytosol] => IL6ST:JAK1, JAK2, (TYK2) [plasma membrane]
Where:
  JAK1, JAK2, (TYK2) = any of JAK1, JAK2, TYK2
  IL6ST:JAK1, JAK2, (TYK2) = complex of IL6ST, JAK1, JAK2, (TYK2)
Evidence (PubMed): 7537214, 11557047, 8272873, 10861237, 12773095, 8134389, 11468294, 9590172
Leads to: step 8, step 7
Leads on, in another pathway, to: gp130:JAKs bind CNTFR (in IL-6-type cytokine receptor ligand interactions); IL35 binds IL-12RB2:IL6ST receptor (in Interleukin-35 Signalling); IL35 binds IL6ST:IL6ST receptor (in Interleukin-35 Signalling)

7. IL6:sIL6R binds to JAKs:IL6RB (gp130)
The complex of interleukin-6 (IL6) and the soluble, short form of the IL6 receptor (IL6R-2) binds to surface expressed IL6ST (gp130), a process known as trans signaling (Rose-John et al. 2006). This process is negatively regulated by the soluble form of IL6ST (IL6ST-2).
Reaction: IL6:IL6R-2 [extracellular region] + IL6ST:JAK1, JAK2, (TYK2) [plasma membrane] => IL6:sIL6R:IL6RB:JAKs [plasma membrane]
Negative regulators: IL6:sIL6R:sgp130 [extracellular region]
Where:
  IL6:sIL6R:IL6RB:JAKs = complex of IL6:IL6R-2, IL6ST:JAK1, JAK2, (TYK2)
  IL6:sIL6R:sgp130 = complex of IL6:IL6R-2, IL6ST-2
Evidence (PubMed): 2788034, 16707558, 2261637
Leads to: step 9

8. IL6:IL6R binds IL6ST:JAKs
The complex of interleukin-6 (IL6) bound to the IL6 receptor α subunit (IL6R) binds the IL-6 receptor β subunit IL6ST (gp130), which constitutively binds JAK kinases. Site II of IL6 interacts with the cytokine binding-homology region of IL6ST. Subsequently, site III of IL6 interacts with the IL6ST immunoglobulin-like activation domain.
Reaction: IL6:IL6R + IL6ST:JAK1, JAK2, (TYK2) => IL6:IL6RA:IL6RB:JAKs
Location: plasma membrane
Where:
  IL6:IL6RA:IL6RB:JAKs = complex of IL6:IL6R, IL6ST:JAK1, JAK2, (TYK2)
Evidence (PubMed): 2788034
Leads to: step 9

9. Assembly of hexameric IL-6 receptor
There are three contact sites between IL-6, IL-6R and gp130, named site I, II and III. Site I and II correspond to the respective sites of the growth hormone receptor complex whereas site III is only found in receptor complexes with at least three subunits. Various models of the IL-6 receptor complex have been proposed (Scheller & Rose-John 2006), but crystallographic data suggest the assembly of a hexameric complex containing two IL-6, two IL-6RA and two gp130 subunits. It has been argued that the minimal signalling complex is one IL6:IL6R complex bound to two gp130 proteins (Grotzinger et al. 1999).
The quaternary structures of other IL-6/IL-12 family signaling complexes suggest they have a similar topology (Boulanger et al. 2003). IL-6 binding is achieved by the cytokine-binding and the immunoglobulin-like domains (Boulanger et al. 2003). The gp130 fibronectin-like domains are thought to position the transmembrane domains of the paired gp130 receptor complexes in close proximity and thereby induce signaling (Skiniotis et al. 2005). Forced dimerization of gp130 with itself or the related Interleukin-27 receptor subunit α (WSX-1), Leukemia inhibitory factor receptor or Oncostatin M receptors led to constitutive, ligand-independent STAT1 and/or STAT3 activation and ERK1/2 phosphorylation, suggesting that all heterodimeric gp130-type receptor complexes are activated by a similar mechanism in which close juxtaposition of the intracellular receptor domains is sufficient for signal induction (Suthaus et al. 2010).
Reaction: 2 IL6 receptor trimer:JAKs => IL6 receptor hexamer:JAKs
Location: plasma membrane
Where:
  IL6 receptor trimer:JAKs = any of IL6:IL6RA:IL6RB:JAKs, IL6:sIL6R:IL6RB:JAKs
  IL6 receptor hexamer:JAKs = complex of 2 IL6 receptor trimer:JAKs
Evidence (PubMed): 10494829, 16741736, 15895091, 12829785, 20554759
Leads to: step 10

10. JAK activation
The molecular mechanism of Jak activation upon cytokine stimulation is not understood in detail (Haan et al. 2008). Cytokine-induced receptor aggregation and the resulting close proximity of Jaks bound to the β receptor subunit is believed to trigger trans-phosphorylation of Jak tyrosines in their kinase activation loop, conferring kinase activity. This active state is believed to be maintained by further autocatalytic tyrosine phosphorylations. For JAK1 the activation loop tyrosine residues are predicted by homology with models of JAK2 (Lindauer et al. 2001) to be Tyr-1034/1035. Mutation of Tyr-1034 abolishes JAK1 kinase activity (Liu et al. 1997). Evidence supporting JAK1 transphosphorylation includes JAK1 mutant cell lines, which cannot activate Tyk2 after stimulation with interferon α/β (Velazquez et al. 1995) and the observation that IL-2 cannot activate JAK1 in the absence of JAK3 (Oakes et al. 1996). The receptor is not merely a docking site for JAKs as certain gp130 residues are required for JAK1 activation, but not essential for JAK1 binding (Haan et al. 2002).
Reaction: IL6 receptor hexamer:JAKs [plasma membrane] + 12 ATP [cytosol] => 12 ADP [cytosol] + IL6 receptor hexamer:Activated JAKs [plasma membrane]
Where:
  IL6 receptor hexamer:Activated JAKs = complex of 2 IL6 receptor trimer:Activated JAKs
  IL6 receptor trimer:Activated JAKs = any of IL6:IL6RA:IL6RB:Activated JAKs, IL6:sIL6R:IL6RB:Activated JAKs
  IL6:IL6RA:IL6RB:Activated JAKs = complex of IL6RB:Activated JAKs, IL6:IL6R
  IL6RB:Activated JAKs = complex of IL6ST, Activated JAK1, JAK2, TYK2
  Activated JAK1, JAK2, TYK2 = any of p-Y1034-JAK1, p-Y1007-JAK2, p-Y1054-TYK2
  p-Y1034-JAK1: with O4'-phospho-L-tyrosine at 1034
  p-Y1007-JAK2: with O4'-phospho-L-tyrosine at 1007
  p-Y1054-TYK2: with O4'-phospho-L-tyrosine at 1054
  IL6:sIL6R:IL6RB:Activated JAKs = complex of IL6:IL6R-2, IL6RB:Activated JAKs
Evidence (PubMed): 11287676, 18178840, 8272873, 11742534, 9382798, 8986719, 8134389, 7531704
Leads to: step 11
Leads on, in another pathway, to: IL6-activated JAK1 phosphorylates CD274 (in PD-L1(CD274) glycosylation and translocation to plasma membrane); CD274 N-linked glycosylation in ER (in PD-L1(CD274) glycosylation and translocation to plasma membrane)

11. Phosphorylation of gp130
Activated JAKs are believed to be responsible for phosphorylating the cytoplasmic region of IL6ST (gp130) (Wang & Fuller 1994, Reich & Liu 2006) creating docking sites for adaptor and downstream signaling molecules, in particular the factors STAT1 and STAT3. Several phosphotyrosine residues of IL6ST are docking sites for STATs (Stahl et al. 1995, Gerhartz et al. 1996). Tyr-759 phosphorylation allows recruitment of the phosphatase SHP2.
Reaction: 20 ATP [cytosol] + IL6 receptor hexamer:Activated JAKs [plasma membrane] => 20 ADP [cytosol] + Tyrosine phosphorylated IL6 receptor hexamer:Activated JAKs [plasma membrane]
Where:
  Tyrosine phosphorylated IL6 receptor hexamer:Activated JAKs = complex of 2 IL6:IL6RA:Tyrosine phosphorylated IL6RB:Activated JAKs
  IL6:IL6RA:Tyrosine phosphorylated IL6RB:Activated JAKs = any of IL6:IL6RA:Tyrosine phosphorylated IL6RB:Activated JAKs, IL6:sIL6R:Tyrosine phosphorylated IL6ST:Activated JAKs
  IL6:sIL6R:Tyrosine phosphorylated IL6ST:Activated JAKs = complex of IL6:IL6R-2, Tyrosine phosphorylated IL6ST:Activated JAKs
  Tyrosine phosphorylated IL6ST:Activated JAKs = complex of Activated JAK1, JAK2, TYK2, p-5Y-IL6ST-1
  p-5Y-IL6ST-1: with O4'-phospho-L-tyrosine at 767, O4'-phospho-L-tyrosine at 814, O4'-phospho-L-tyrosine at 905, O4'-phospho-L-tyrosine at 915, O4'-phospho-L-tyrosine at 759
Evidence (PubMed): 7812050, 16868551, 7871433, 8662591
Leads to: step 12
Leads on, in another pathway, to: SOCS3 binds IL6ST (in Interleukin-6 signaling); PTPN11 binds p-Y759-IL6ST (in Interleukin-6 signaling); STATs bind gp130 phosphotyrosines (in Interleukin-6 signaling)

12. Tyrosine phosphorylated IL6ST binds STAT3
STAT3 binds to IL6ST (gp130) via phosphotyrosine residues 905 and 915 within the two YXPD recognition motifs, as well as two additional sites around Y767 and Y814 that have less restricted sequence recognition requirements (YXXQ) (Gerhartz et al. 1996). After receptor binding, STATs are phosphorylated on a single tyrosine residue by JAKs (Hemmann et al. 1996).
Reaction: STAT3 [cytosol] + Tyrosine phosphorylated IL6 receptor hexamer:Activated JAKs [plasma membrane] => Tyrosine phosphorylated IL6 receptor hexamer:Activated JAKs:STAT3 [plasma membrane]
Where:
  Tyrosine phosphorylated IL6 receptor hexamer:Activated JAKs:STAT3 = complex of STAT3, Tyrosine phosphorylated IL6 receptor hexamer:Activated JAKs
Evidence (PubMed): 8662795, 8662591
Leads to: step 13

13. Tyrosine phosphorylation of STAT3 by IL6 receptor
Interleukin-6 (IL6) activates the tyrosine phosphorylation of STATs (Akira et al. 1994, Zhong et al. 1994) by receptor-associated JAKs (Hemmann et al. 1996) at a site that is essential for dimerization. For STAT3 this is tyrosine-705 (Kaptein et al. 1996, Shuai et al. 1994). Tyrosine phosphorylation leads to homo- or heterodimerization and translocation to the nucleus (Zhong et al. 1994), where the STAT dimers bind to enhancers of IL6- inducible genes e.g. acute phase protein genes, resulting in transcriptional activation.
Reaction: Tyrosine phosphorylated IL6 receptor hexamer:Activated JAKs:STAT3 [plasma membrane] + ATP [cytosol] => Tyrosine phosphorylated IL6 receptor hexamer:Activated JAKs:p-Y705-STAT3 [plasma membrane] + ADP [cytosol]
Catalysed by: Tyrosine phosphorylated IL6 receptor hexamer:Activated JAKs:STAT3 [plasma membrane], protein tyrosine kinase activity (active unit: Activated JAK1, JAK2, TYK2) (EC 2.7.10.2)
Where:
  Tyrosine phosphorylated IL6 receptor hexamer:Activated JAKs:p-Y705-STAT3 = complex of p-Y705-STAT3(1-770), Tyrosine phosphorylated IL6 receptor hexamer:Activated JAKs
  p-Y705-STAT3(1-770): with O4'-phospho-L-tyrosine at 705
Evidence (PubMed): 8626374, 7512451, 7510216, 8140422
Leads to: step 14

14. p-Y705-STAT3 dissociates from IL6 receptor
Following phosphorylation, STAT3 is released from the IL6 receptor (Zhong et al. 1994).
Reaction: Tyrosine phosphorylated IL6 receptor hexamer:Activated JAKs:p-Y705-STAT3 [plasma membrane] => p-Y705-STAT3(1-770) [cytosol] + Tyrosine phosphorylated IL6 receptor hexamer:Activated JAKs [plasma membrane]
Evidence (PubMed): 8140422
Leads to: step 15
Leads on, in another pathway, to: p-Y705-STAT3 dimerizes (in Interleukin-10 signaling)

15. Phosphorylated STAT3 Forms Dimers
As inferred from mouse, both non-phosphorylated and phosphorylated STAT3 can form dimers and enter the nucleus. Phosphorylation of STAT3 appears to change the equilibrium between these states, causing accumulation of phosphorylated STAT3 in the nucleus. Phosphorylated STAT3 dimers also activate transcription more efficiently.
Reaction: 2 p-Y705-STAT3(1-770) => 2x(p-Y705-STAT3)
Location: cytosol
Where:
  2x(p-Y705-STAT3) = complex of 2 p-Y705-STAT3(1-770)
Follows, from another pathway: MET phosphorylates STAT3 (in MET activates STAT3); Phosphorylated STAT3 Dissociates from Leptin Receptor (in Signaling by Leptin); PTK6 phosphorylates STAT3 (in PTK6 Activates STAT3)
Leads to: step 16

16. Phosphorylated STAT3 Dimer Translocates to the Nucleus
As inferred from mouse, both non-phosphorylated and phosphorylated STAT3 are imported and exported from the nucleus. Phosphorylation shifts the equilibrium distribution of STAT3 to the nucleus.
Reaction: 2x(p-Y705-STAT3) [cytosol] => 2x(p-Y705-STAT3) [nucleoplasm]
Leads on, in another pathway, to: STAT3 binds SOCS3 promoter (in PTK6 Activates STAT3)

17. CDH1 forms cis-clusters
CDH1 (E-cadherin) forms cis-homodimers/cis-homo-oligomers engaging laterally, through extracellular domains, with CDH1 molecule(s) expressed in the same cell in a calcium-independent and catenin-independent manner (Chitaev and Troyanovsky 1998). Using super-resolution microscopy techniques it was found that loosely organized cis-clusters of approximately five CDH1 molecules form, that are delimited by the cortical F-actin meshwork, and that serve as the precursors of trans-ligated adhesive clusters that make up the adherens junction (Wu et al. 2015; reviewed in Zhang et al. 2023).
Reaction: 5 Man,Man9GlucNAc2,p-3S-CDH1:CTNNB1,JUP:CTNNA1:CTNND1 => Homotypic CDH1 cis-cluster
Location: plasma membrane
Where:
  Man,Man9GlucNAc2,p-3S-CDH1:CTNNB1,JUP:CTNNA1:CTNND1 = any of Man,Man9GlucNAc2,p-3S-CDH1:JUP:CTNNA1:CTNND1, Man,Man9GlucNAc2,p-3S-CDH1:CTNNB1:CTNNA1:CTNND1
  Man,Man9GlucNAc2,p-3S-CDH1:JUP:CTNNA1:CTNND1 = complex of CTNND1, Man,Man9GlucNAc2,p-3S-CDH1:JUP:CTNNA1
  Man,Man9GlucNAc2,p-3S-CDH1:JUP:CTNNA1 = complex of CTNNA1, Man,Man9GlucNAc2,p-3S-CDH1:JUP
  Man,Man9GlucNAc2,p-3S-CDH1:JUP = complex of JUP, Man,Man9GlucNAc2,p-3S-CDH1
  Man,Man9GlucNAc2,p-3S-CDH1: with N4-(N-acetylamino)glucosyl-L-asparagine at 558, N4-(N-acetylamino)glucosyl-L-asparagine at 570, N4-(N-acetylamino)glucosyl-L-asparagine at 622, N4-(N-acetylamino)glucosyl-L-asparagine at 637, O-mannosyl-L-serine at 280, O-mannosyl-L-threonine at 285, O-mannosyl-L-threonine at 358, O-mannosyl-L-threonine at 470, O-mannosyl-L-threonine at 472, O-mannosyl-L-threonine at 509, O-mannosyl-L-threonine at 576, O-mannosyl-L-threonine at 578, O-mannosyl-L-threonine at 580, O-phospho-L-serine at 838, O-phospho-L-serine at 851, O-phospho-L-serine at 853
  Man,Man9GlucNAc2,p-3S-CDH1:CTNNB1:CTNNA1:CTNND1 = complex of CTNND1, Man,Man9GlucNAc2,p-3S-CDH1:CTNNB1:CTNNA1
  Man,Man9GlucNAc2,p-3S-CDH1:CTNNB1:CTNNA1 = complex of CTNNA1, Man,Man9GlucNAc2,p-3S-CDH1:CTNNB1
  Man,Man9GlucNAc2,p-3S-CDH1:CTNNB1 = complex of CTNNB1, Man,Man9GlucNAc2,p-3S-CDH1
  Homotypic CDH1 cis-cluster = complex of 5 Man,Man9GlucNAc2,p-3S-CDH1:CTNNB1,JUP:CTNNA1:CTNND1
Evidence (PubMed): 9700170, 38045551, 25600236
Follows, from another pathway: CDH1 associates with CTNND1 (in Regulation of CDH1 Function)
Leads to: step 18

18. CDH1-associated CTNNA1 binds F-actin
CTNNA1 (α-catenin) is responsible for the recruitment of F-actin polymers to the CDH1 complex (Watabe-Uchida et al. 1998: human colon carcinoma cell line; Wu et al. 2015: human epidermoid carcinoma cell line; Morales-Camilo et al. 2024: canine MDCK cell line; reviewed in Zhang et al. 2023). CTNNA1 can dimerize when clustered, which increases its binding affinity for F-actin (reviewed in Zhang et al. 2023).
Reaction: 5 F-actin (all) [cytosol] + Homotypic CDH1 cis-cluster [plasma membrane] => Homotypic CDH1 cis-cluster:F-actin [plasma membrane]
Where:
  Homotypic CDH1 cis-cluster:F-actin = complex of 5 F-actin (all), Homotypic CDH1 cis-cluster
Evidence (PubMed): 38045551, 38969637, 25600236, 9700171
Leads to: step 19, step 20

19. CDH1-associated CTNNA1 binds VCL
Vinculin (VCL) was first shown to be recruited to the CDH1 complex through its interaction with CTNNA1 (α-catenin) in a human colon carcinoma cell line (Watabe-Uchida et al. 1998). Using high resolution microscopy experiments in the canine MDCK cell line, it was shown that vinculin (VCL) is recruited to the CDH1 (E-cadherin) complex through simultaneous interaction with CTNNA1 and CTNNB1 (Bertocchi et al. 2017; Morales-Camilo et al. 2024; reviewed in Zhang et al. 2023). Mechanical force-induced conformational change of CTNNA1 is thought to expose VCL binding sites (Bertocchi et al. 2017). The initial interaction with CTNNA1 is needed to induce a conformational change of VCL into a more open conformation, which then enables its interaction with CTNNB1 (Morales-Camilo et al. 2024). VCL may stabilize the interaction between CTNNA1 and F-actin (Mangeol et al. 2024). In human intestinal cells, vinculin was shown to be simultaneously associated with the CDH1 complex and with the nectin-afadin complex at the adherens junctions, possibly through ponsin, which is known to interact with both VCL and afadin (Mangeol et al. 2024).
Reaction: Homotypic CDH1 cis-cluster:F-actin [plasma membrane] + 5 VCL(1-1134) [cytosol] => Homotypic CDH1 cis-cluster:F-actin:VCL [plasma membrane]
Where:
  Homotypic CDH1 cis-cluster:F-actin:VCL = complex of Homotypic CDH1 cis-cluster:F-actin, 5 VCL(1-1134)
Evidence (PubMed): 38969637, 38045551, 38377188, 9700171, 27992406
Leads to: step 20

20. CDH1 forms homotypic trans-dimers
CDH1 (E-cadherin) forms a homotypic trans-complex with CDH1 molecules presented on the plasma membrane of a neighbouring cell, where two CDH1 molecules interact through their extracellular domains in a calcium (Ca2+)-dependent, and catenin-dependent manner (Chitaev and Troyanovski 1998). Based on a structural study using the extracellular domain of the mouse CDH1, it was determined that twelve Ca2+ ions per CDH1 molecule were needed for homotypic dimerization (Nagar et al. 1996). Another study with the mouse CDH1 reported that nine Ca2+ ions per CDH1 molecule were sufficient for homotypic dimerization (Koch et al. 1997). Using super-resolution microscopy techniques it was found that loosely organized cis-clusters of approximately five CDH1 molecules serve as the precursors of trans-ligated adhesive clusters, consisting of homotypic trans-dimers, that make up the adherens junction (Wu et al. 2015; reviewed in Zhang et al. 2023). CDH1 clusters in both interacting cells are surrounded by the cytosolic F-actin meshwork, but the F-actin meshwork is not necessary for the establishment of homotypic trans-interactions (Wu et al. 2015).
Reaction: 120 Ca2+ [extracellular region] + trans-homotypic CDH1 cluster:F-actin:VCL [plasma membrane] + Homotypic CDH1 cis-cluster:F-actin:VCL [plasma membrane] => Homotypic CDH1 trans-dimer cluster [plasma membrane]
Where:
  trans-homotypic CDH1 cluster:F-actin:VCL = complex of 5 VCL(1-1134), 5 F-actin (all), 5 trans-Man,Man9GlucNAc2,p-3S-CDH1:CTNNB1,JUP:CTNNA1:CTNND1
  trans-Man,Man9GlucNAc2,p-3S-CDH1:CTNNB1,JUP:CTNNA1:CTNND1 = any of Man,Man9GlucNAc2,p-3S-CDH1:JUP:CTNNA1:CTNND1, Man,Man9GlucNAc2,p-3S-CDH1:CTNNB1:CTNNA1:CTNND1
  Homotypic CDH1 trans-dimer cluster = complex of 5 Homotypic CDH1 trans-dimer
  Homotypic CDH1 trans-dimer = complex of 24 Ca2+, trans-Man,Man9GlucNAc2,p-3S-CDH1:CTNNB1,JUP:CTNNA1:CTNND1:F-actin:VCL, Man,Man9GlucNAc2,p-3S-CDH1:CTNNB1,JUP:CTNNA1:CTNND1:F-actin:VCL
  trans-Man,Man9GlucNAc2,p-3S-CDH1:CTNNB1,JUP:CTNNA1:CTNND1:F-actin:VCL = complex of VCL(1-1134), F-actin (all), trans-Man,Man9GlucNAc2,p-3S-CDH1:CTNNB1,JUP:CTNNA1:CTNND1
  Man,Man9GlucNAc2,p-3S-CDH1:CTNNB1,JUP:CTNNA1:CTNND1:F-actin:VCL = complex of VCL(1-1134), F-actin (all), Man,Man9GlucNAc2,p-3S-CDH1:CTNNB1,JUP:CTNNA1:CTNND1
Evidence (PubMed): 9700170, 9201910, 8598933, 38045551, 25600236

21. Cell-to-cell contact through homophilic cadherin interactions inhibits RAC1/CDC42 ubiquitination
Studies with the mouse mammary cell line HC11 showed that CDH1 engagement triggers a dramatic surge in total RAC1 and CDC42 protein levels and activity through inhibition of proteolytic degradation by the 26S proteasome (Arulanandam et al. 2009, Arulanandam et al. 2010). In fact, polyubiquitination of RAC1 is strong at low cell densities, and this correlates with low total RAC protein and RAC:GTP levels (Arulanandam et al. 2010).
As constitutively active RAC1 mutants show the same pattern of expression and polyubiquitination as the wild-type RAC1, it is plausible that the GTP-bound RAC1 must also be ubiquitinated and targeted for degradation in subconfluent cells (Arulanandam et al. 2010).
In the Madin Darby canine kidney II (MDCKII) cell line, the dissolution of CDH1 adhesions triggers cell scattering which is accompanied by RAC1 ubiquitination (Lynch et al. 2006). CDC42 and its constituively active mutants show a similar pattern of expression and activation as RAC1 in subconfluent vs. confluent cells, but ubiquitination of CDC42 was not explicitly examined (Arulanandam et al. 2010).
There are several known E3 ubiquitin ligases that target these RAC1 and CDC42 for proteasome-mediated degradation. The action of these ligases may be directly or (likely) indirectly inhibited by homophilic cadherin engagement, and they are therefore annotated as candidate catalysts for the RAC1/CDC42 ubiquitination in this context. HACE1, cloned as a gene significantly downregulated in Wilm's tumour compared to normal kidney and located in the vicinity of the 6q21 breakpoint in the recurring Wilm's tumour t(6;15)(q21;q21) translocation (Anglesio et al. 2004), is the first discovered and the best characterized RAC1 E3 ubiquitin ligase, with a preference for GTP-bound RAC1 (Torrino et al. 2011: human HACE1 overexpressed in human embryonic kidney cell line HEK293 was used; Catillo-Lluva et al. 2013: an overexpressed recombinant human HACE1 and endogenous HEK293 RAC1 or recombinant mouse RAC1 were used). HACE1 expression is frequently lost in breast cancer, resulting in the accumulation of GTP-bound RAC1 (Goka and Lippman 2015). Cancer-associated missense mutations in HACE1 that impair its ability to polyubiquitinate RAC1 have been reported (Andrio et al. 2017). Other ubiquitin E3 ubiquitin ligases that polyubiquitinate RAC1 and target it for proteasome-mediated degradation are XIAP (Oberoi et al. 2012: recombinant proteins from different organisms, including humans, were used to demonstrate evolutionary conservation; Oberoi-Khanuja and Rajalingam 2014: recombinant human BIRC2 and RAC1 were used; Fujita et al. 2015: induction of XIAP in human pancreatic cancer cell lines coincides with binding of XIAP to GTP-bound RAC1 and RAC1 polyubiquitination) and BIRC2 (also known as c-IAP1) (Oberoi et al. 2012: recombinant proteins from different organisms, including humans, were used to demonstrate evolutionary conservation; Oberoi-Khanuja and Rajalingam 2014: recombinant human BIRC2 and RAC1 were used). XIAP and BIRC2 polyubiquitinate RAC1 irrespective of its activation status (Oberoi et al. 2012). Contrary to its effect on RAC1, BIRC2 stabilizes CDC42 (Marivin et al. 2014) and was confirmed to not polyubiquitinated CDC42 in another study (Murali et al. 2017). XIAP, on the other hand, does polyubiquitinate CDC42, targeting it for degradation (Murali et al. 2017: recombinant proteins of unspecified species origin were used, as well as endogenous proteins in human cervical carcinoma cell line HeLa). A Skp1-Cul1-F-box (SCF) E3 ubiquitin ligase complex containing FBXL19 as the substrate recognizing F-box protein (SCF-FBXL19) polyubiquitinates RAC1 and targets it for degradation only if RAC1 is previously phosphorylated by AKT, so it has not been annotated as a candidate RAC1 E3 ubiquitin ligase in this context (Zhao et al. 2013). TRAF7, an E3 ubiquitin ligase with a frequent loss of function in meningioma, binds both RAC1 and CDC42 (Najm et al. 2021). TRAF7 was shown to polyubiquitinate CDC42 and target it for degradation (Najm et al. 2021: recombinant TRAF7 and CDC42 of unspecified species origin, as well as endogenous TRAF7 and CDC42 in HEK293 cells were used). The effect of TRAF7 on RAC1 has not been examined (Najm et al. 2021). TRIM72 (MG53) E3 ubiquitin ligase polyubiquitinates RAC1 and targets it for degradation (Ma et al. 2022: recombinant TRIM72 and RAC1 of unspecified species origin and endogenous TRIM72 and RAC1 in human hepatocellular carcinoma cell line HUH7 were used). RNF19B E3 ubiquitin ligase polyubiquitinates RAC1 and targets it for degradation, which is positively regulated by DIRAS3, which stimulates the binding of RNF19B to RAC1 (Wang et al. 2023: human recombinant proteins and non-small-cell lung cancer cell lines were used).
Reaction: 3 ubiquitin [cytosol] + RAC1:GTP,(CDC42:GTP) [plasma membrane] => Ub-RAC1:GTP,(Ub-CDC42:GTP) [plasma membrane]
Catalysed by: RAC1,(CDC42) Ubiquitin Ligase [cytosol], ubiquitin-protein transferase activity (active unit: RAC1,(CDC42) Ubiquitin Ligase) (EC 6.3.2.19)
Negative regulators: Engaged CDH1,(CDH11) [plasma membrane]
Where:
  ubiquitin = any of RPS27A(1-76), UBA52(1-76), UBB(1-76), UBB(77-152), UBB(153-228), UBC(1-76), UBC(77-152), UBC(153-228), UBC(229-304), UBC(305-380), UBC(381-456), UBC(457-532), UBC(533-608), UBC(609-684)
  Ub-RAC1:GTP,(Ub-CDC42:GTP) = any of Ub-RAC1:GTP, Ub-CDC42:GTP
  Ub-RAC1:GTP = complex of GTP, Ub-RAC1
  Ub-RAC1: with ubiquitinylated lysine
  Ub-CDC42:GTP = complex of GTP, Ub-CDC42
  Ub-CDC42: with ubiquitinylated lysine
  RAC1,(CDC42) Ubiquitin Ligase = any of (RAC1 E3 ubiquitin ligases), (CDC42 E3 ubiquitin ligases)
  (RAC1 E3 ubiquitin ligases) = any of XIAP, BIRC2, HACE1, RNF19B
  (CDC42 E3 ubiquitin ligases) = any of XIAP, TRAF7
  Engaged CDH1,(CDH11) = any of Homotypic CDH1 trans-dimer cluster, Homotypic CDH11 trans dimer
  Homotypic CDH11 trans dimer = complex of 24 Ca2+, CDH11:CTNDD1:CTNNB1/JUP:CTNNA1, trans-CDH11:CTNDD1:CTNNB1/JUP:CTNNA1
  CDH11:CTNDD1:CTNNB1/JUP:CTNNA1 = any of CDH11:CTNND1:CTNNB1:CTNNA1, CDH11:CTNND1:JUP:CTNNA1
  CDH11:CTNND1:CTNNB1:CTNNA1 = complex of CDH11:CTNND1:CTNNB1, CTNNA1
  CDH11:CTNND1:CTNNB1 = complex of CTNND1, CDH11, CTNNB1
  CDH11:CTNND1:JUP:CTNNA1 = complex of CDH11:CTNND1:JUP, CTNNA1
  CDH11:CTNND1:JUP = complex of CTNND1, JUP, CDH11
  trans-CDH11:CTNDD1:CTNNB1/JUP:CTNNA1 = any of CDH11:CTNND1:CTNNB1:CTNNA1, CDH11:CTNND1:JUP:CTNNA1
Evidence (PubMed): 25659579, 22614015, 35858925, 24470018, 22036506, 28661476, 37485351, 28317937, 19671682, 34215617, 23512198, 19852956, 26279033, 22117219, 16481404, 24276241, 15254018
Leads to: step 22

22. 26S proteasome degrades ubiquitinated RAC1, CDC42
Studies with the mouse mammary epithelial cell line HC11 showed that CDH1 engagement triggers a dramatic surge in total RAC1 and CDC42 protein levels and activity through inhibition of proteolytic degradation by the 26S proteasome (Arulanandam et al. 2009, Arulanandam et al. 2010). In Madin Darby canine kidney II (MDCKII) cell line, the dissolution of CDH1 adhesions triggers cell scattering which is accompanied by RAC1 ubiquitination and proteasome-mediated degradation (Lynch et al. 2006).
Reaction: Ub-RAC1:GTP,(Ub-CDC42:GTP) [plasma membrane] => GTP [cytosol] + ubiquitin [cytosol]
Catalysed by: 26S proteasome [cytosol], endopeptidase activity
Where:
  26S proteasome = complex of 20S CP, 19S regulatory particle
  20S CP = complex of 2 20S CP inner ring, 2 20S CP outer ring
  20S CP inner ring = complex of PSMB3, PSMB7, PSMB5, PSMB6, PSMB4, PSMB2, PSMB1
  20S CP outer ring = complex of PSMA6, PSMA3, PSMA7, PSMA1, PSMA5, PSMA2, PSMA4
  19S regulatory particle = complex of 19S RP lid, 19S RP base
  19S RP lid = complex of PSMD8, LP2
  LP2 = complex of 19S RP Lid Module 1, 19S RP LP3
  19S RP Lid Module 1 = complex of PSMD11, RPN8:RPN5:RPN9:RPN11
  RPN8:RPN5:RPN9:RPN11 = complex of PSMD14, PSMD7, PSMD12, PSMD13
  19S RP LP3 = complex of PSMD6, PSMD3, SEM1
  19S RP base = complex of ADRM1, PSMD1, RPT5:RPT4, PSMC2:PSMC1:PSMD2, RPT3:RPT6
  RPT5:RPT4 = complex of PSMC6, PSMC3
  PSMC2:PSMC1:PSMD2 = complex of RPT1:RPT2, PSMD2
  RPT1:RPT2 = complex of PSMC1, PSMC2
  RPT3:RPT6 = complex of PSMC5, PSMC4
Evidence (PubMed): 19852956, 16481404, 19671682

23. CDH11 forms homotypic trans dimers
Based on X-ray crystallography (Patel et al. 2006) and surface plasmon resonance (Brasch et al. 2018) using recombinant mouse proteins, CDH11 forms homotypic trans dimers.
Reaction: 24 Ca2+ [extracellular region] + CDH11:CTNDD1:CTNNB1/JUP:CTNNA1 [plasma membrane] + trans-CDH11:CTNDD1:CTNNB1/JUP:CTNNA1 [plasma membrane] => Homotypic CDH11 trans dimer [plasma membrane]
Evidence (PubMed): 16564015, 29742438

24. CDH1,CDH11 promote stabilization of IL6ST protein
CDH1 (del Valle et al. 2013: recombinant CDH1 of unspecified species origin, likely mouse, ectopically expressed in mouse embryonic stem cells - mESCs; Liu et al. 2021: recombinant CDH1 of unspecified species origin, likely mouse, ectopically expressed in mouse embryonic fibroblasts - MEFs) and CDH11 (Adan et al. 2022: mouse fibroblast cell line Balb/c3T3 and endogenous mouse proteins were used) stabilize IL6ST (also known as gp130) protein levels. The exact mechanism has not been elucidated. shRNA-mediated knockdown of CDH11 leads to downregulation of IL6ST (Adan et al. 2022). Ectopic overexpression of CDH1 in MEFs leads to rapid stabilization of IL6ST by preventing internalization and degradation of IL6ST (Liu et al. 2021) and the mechanism likely involves interaction of the extracellular domain of CDH1 with the IL6ST receptor complex (del Valle et al. 2013).
Inputs: IL6ST
Location: plasma membrane
Negative regulators: Engaged CDH1,(CDH11)
Evidence (PubMed): 33572536, 23487312, 35411090

Participating genes (sub-pathways included) (73): 6881, 7999, 9093, ADRM1, ARHGEF4, BIRC2, CBLL1, CDC42, CDH1, CDH11, CTNNA1, CTNNB1, CTNND1, CTSB, CTSL, CTSS, DOCK1, ELMO1, FARP2, HACE1, IL6, IL6R, IL6ST, JAK1, JAK2, JUP, NFKB1, PSMA1, PSMA2, PSMA3, PSMA4, PSMA5, PSMA6, PSMA7, PSMB1, PSMB2, PSMB3, PSMB4, PSMB5, PSMB6, PSMB7, PSMC1, PSMC2, PSMC3, PSMC4, PSMC5, PSMC6, PSMD1, PSMD11, PSMD12, PSMD13, PSMD14, PSMD2, PSMD3, PSMD6, PSMD7, PSMD8, RAC1, RELA, RNF19B, RPS27A, SEM1, SRC, STAT3, TIAM1, TRAF7, TYK2, UBA52, UBB, UBC, VAV2, VCL, XIAP